Organism: Methanosarcina acetivorans (strain ATCC 35395 / DSM 2834 / JCM 12185 / C2A)

Sub-pathway: methane from methyl-coenzyme M
Step 1 of 1: Methyl-coenzyme M reductase subunit alpha, gene mcrA (MA_4546), UniProt Q8THH1, EC 2.8.4.1
  coenzyme B + methyl-coenzyme M => coenzyme M-coenzyme B heterodisulfide + methane [RHEA:12532]
  Cofactors: coenzyme F430
  Location: Cytoplasm
  Evidence for the pathway: by similarity

Pathway: methyl-coenzyme M reduction (one-carbon metabolism) in Methanosarcina acetivorans (strain ATCC 35395 / DSM 2834 / JCM 12185 / C2A).
